Relations of Homo sapiens L-threonate in Recon X, through Pathway Commons
These relations were computed from reaction records, so a cited paper may support only one of the underlying steps.

L-threonate is produced from 2,3-diketogulonate [PMID 9296457, 10727845]; hydrogen peroxide [PMID 9296457, 10727845].